Gluconeogenesis in Selenomonas ruminantium

Class: Carbohydrate biosynthesis

Member: Phosphoenolpyruvate carboxykinase (ATP), gene pckA, UniProt O83023, EC 4.1.1.49
  oxaloacetate + ATP = phosphoenolpyruvate + ADP + CO2 [RHEA:18617]
  Cofactors: Mn(2+)
  Location: Cytoplasm
  Evidence for the pathway: by sequence model
